EC 3.6.1.40: guanosine-5'-triphosphate,3'-diphosphate diphosphatase

Other names: guanosine-5'-triphosphate,3'-diphosphate pyrophosphatase; guanosine pentaphosphate phosphohydrolase; pppGpp 5'-phosphohydrolase
Class: Hydrolases (EC 3.-.-.-) > Acting on acid anhydrides (EC 3.6.-.-) > In phosphorus-containing anhydrides (EC 3.6.1.-)
Reaction catalysed:
- guanosine 3'-diphosphate 5'-triphosphate + H2O = guanosine 3',5'-bis(diphosphate) + phosphate + H(+)
Rhea reactions: guanosine 3'-diphosphate 5'-triphosphate + H2O = guanosine 3',5'-bis(diphosphate) + phosphate + H(+) (RHEA:13073)
Comments:
- Also hydrolyzes other guanosine 5'-triphosphate derivatives with at least one unsubstituted phosphate group on the 3'-position, but not GTP, ATP or adenosine 5'-triphosphate,3'-diphosphate.
Pathways recorded on its proteins:
- Purine metabolism; ppGpp biosynthesis; ppGpp from GTP (77)

Swiss-Prot proteins (77 in 77 organisms):
- Aeromonas hydrophila subsp. hydrophila (strain ATCC 7966 / DSM 30187 / BCRC 13018 / CCUG 14551 / JCM 1027 / KCTC 2358 / NCIMB 9240 / NCTC 8049): gppA (A0KEG8)
- Aeromonas salmonicida (strain A449): gppA (A4STJ8)
- Aliivibrio fischeri (strain ATCC 700601 / ES114) (Vibrio fischeri): gppA (Q5E8U7)
- Aliivibrio fischeri (strain MJ11) (Vibrio fischeri): gppA (B5FF86)
- Citrobacter koseri (strain ATCC BAA-895 / CDC 4225-83 / SGSC4696): gppA (A8ACT2)
- Cronobacter sakazakii (strain ATCC BAA-894) (Enterobacter sakazakii): gppA (A7MQI3)
- Enterobacter sp. (strain 638): gppA (A4WG31)
- Erwinia tasmaniensis (strain DSM 17950 / CFBP 7177 / CIP 109463 / NCPPB 4357 / Et1/99): gppA (B2VG72)
- Escherichia coli (strain 55989 / EAEC): gppA (B7L8C0)
- Escherichia coli (strain ATCC 8739 / DSM 1576 / NBRC 3972 / NCIMB 8545 / WDCM 00012 / Crooks): gppA (B1IWC1)
- Escherichia coli (strain K12 / DH10B): gppA (B1X9Z3)
- Escherichia coli (strain K12 / MC4100 / BW2952): gppA (C4ZZ47)
- Escherichia coli (strain K12): gppA (P25552)
- Escherichia coli (strain SE11): gppA (B6I4B5)
- Escherichia coli (strain SMS-3-5 / SECEC): gppA (B1LLV2)
- Escherichia coli (strain UTI89 / UPEC): gppA (Q1R4G0)
- Escherichia coli O127:H6 (strain E2348/69 / EPEC): gppA (B7UMN4)
- Escherichia coli O139:H28 (strain E24377A / ETEC): gppA (A7ZTY0)
- Escherichia coli O157:H7: gppA (Q8XAT5)
- Escherichia coli O157:H7 (strain EC4115 / EHEC): gppA (B5YY27)
- Escherichia coli O17:K52:H18 (strain UMN026 / ExPEC): gppA (B7NF84)
- Escherichia coli O1:K1 / APEC: gppA (A1AHU9)
- Escherichia coli O45:K1 (strain S88 / ExPEC): gppA (B7MGI9)
- Escherichia coli O6:H1 (strain CFT073 / ATCC 700928 / UPEC): gppA (Q8FBR0)
- Escherichia coli O7:K1 (strain IAI39 / ExPEC): gppA (B7NTG3)
- Escherichia coli O8 (strain IAI1): gppA (B7M5C6)
- Escherichia coli O81 (strain ED1a): gppA (B7N272)
- Escherichia coli O9:H4 (strain HS): gppA (A8A6N3)
- Escherichia fergusonii (strain ATCC 35469 / DSM 13698 / CCUG 18766 / IAM 14443 / JCM 21226 / LMG 7866 / NBRC 102419 / NCTC 12128 / CDC 0568-73): gppA (B7LU76)
- Klebsiella pneumoniae subsp. pneumoniae (strain ATCC 700721 / MGH 78578): gppA (A6TGG8)
- Klebsiella variicola (strain 342) (Klebsiella pneumoniae): gppA (B5XYZ0)
- Pectobacterium atrosepticum (strain SCRI 1043 / ATCC BAA-672) (Erwinia carotovora subsp. atroseptica): gppA (Q6CZD8)
- Pectobacterium carotovorum subsp. carotovorum (strain PC1): gppA (C6DHF6)
- Photobacterium profundum (strain SS9): gppA (Q6LLL4)
- Photorhabdus laumondii subsp. laumondii (strain DSM 15139 / CIP 105565 / TT01) (Photorhabdus luminescens subsp. laumondii): gppA (Q7MYL1)
- Proteus mirabilis (strain HI4320): gppA (B4F1V2)
- Pseudoalteromonas atlantica (strain T6c / ATCC BAA-1087): gppA (Q15N19)
- Pseudoalteromonas translucida (strain TAC 125): gppA (Q3IDD5)
- Salmonella agona (strain SL483): gppA (B5EZ39)
- Salmonella arizonae (strain ATCC BAA-731 / CDC346-86 / RSK2980): gppA (A9MJ30)
- Salmonella choleraesuis (strain SC-B67): gppA (Q57HT7)
- Salmonella dublin (strain CT_02021853): gppA (B5FN73)
- Salmonella enteritidis PT4 (strain P125109): gppA (B5QVH1)
- Salmonella gallinarum (strain 287/91 / NCTC 13346): gppA (B5RFS4)
- Salmonella heidelberg (strain SL476): gppA (B4TB12)
- Salmonella newport (strain SL254): gppA (B4SZ25)
- Salmonella paratyphi A (strain AKU_12601): gppA (B5BIS8)
- Salmonella paratyphi A (strain ATCC 9150 / SARB42): gppA (Q5PKK4)
- Salmonella paratyphi B (strain ATCC BAA-1250 / SPB7): gppA (A9MXF2)
- Salmonella paratyphi C (strain RKS4594): gppA (C0Q2V8)
- Salmonella schwarzengrund (strain CVM19633): gppA (B4TNT2)
- Salmonella typhi: gppA (P0A268)
- Salmonella typhimurium (strain LT2 / SGSC1412 / ATCC 700720): gppA (P0A267)
- Serratia proteamaculans (strain 568): gppA (A8G827)
- Shigella boydii serotype 18 (strain CDC 3083-94 / BS512): gppA (B2TU13)
- Shigella boydii serotype 4 (strain Sb227): gppA (Q31UK6)
- Shigella dysenteriae serotype 1 (strain Sd197): gppA (Q329V7)
- Shigella flexneri: gppA (Q83PI3)
- Shigella flexneri serotype 5b (strain 8401): gppA (Q0SYW9)
- Shigella sonnei (strain Ss046): gppA (Q3YVI5)
- Sodalis glossinidius (strain morsitans): gppA (Q2NQB1)
- Vibrio atlanticus (strain LGP32) (Vibrio splendidus (strain Mel32)): gppA (B7VMF0)
- Vibrio campbellii (strain ATCC BAA-1116): gppA (A7MXT2)
- Vibrio cholerae serotype O1 (strain ATCC 39315 / El Tor Inaba N16961): gppA (Q9KV53)
- Vibrio cholerae serotype O1 (strain ATCC 39541 / Classical Ogawa 395 / O395): gppA (A5F3R3)
- Vibrio cholerae serotype O1 (strain M66-2): gppA (C3LQR0)
- Vibrio parahaemolyticus serotype O3:K6 (strain RIMD 2210633): gppA (Q87KH4)
- Vibrio vulnificus (strain CMCP6): gppA (Q8DDN5)
- Vibrio vulnificus (strain YJ016): gppA (Q7MGP6)
- Yersinia enterocolitica serotype O:8 / biotype 1B (strain NCTC 13174 / 8081): gppA (A1JI66)
- Yersinia pestis: gppA (Q74R94)
- Yersinia pestis (strain Pestoides F): gppA (A4TRC9)
- Yersinia pestis bv. Antiqua (strain Angola): gppA (A9R8H6)
- Yersinia pseudotuberculosis serotype I (strain IP32953): gppA (Q66G20)
- Yersinia pseudotuberculosis serotype IB (strain PB1/+): gppA (B2K045)
- Yersinia pseudotuberculosis serotype O:1b (strain IP 31758): gppA (A7FD46)
- Yersinia pseudotuberculosis serotype O:3 (strain YPIII): gppA (B1JQ12)
